A glycan

Properties
  Mass: 820.8
  Composition: (Gal)1 (GlcNAc)1 (LFuc)1 (Neu5Ac)1

Classification
  Blood groups and carbohydrate antigens [br08110.html] > Lewis blood group
  Glycan epitopes [br08111.html]
  Cancer-associated carbohydrates [br08441.html] > Lewis / Cad antigen

This glycan is Sialyl Lewis a antigen.
KEGG glycan G00257
Also called: CA19-9; (Gal)1 (GlcNAc)1 (LFuc)1 (Neu5Ac)1

Comment
  Tumor marker: CA19-9, CA15-3/CA27.29, CA50, KMO-1, SPan-1

Cross-references
  CCSD
  :
  1826
  1834
  7801
  8912
  10643
  14200
  15265
  20132
  21563
  29387
  29470
  30050
  30266
  32082
  34677
  34706
  34711
  34849
  34854
  34911
  34940
  34981
  35098
  35281
  35786
  35787
  35802
  36202
  36252
  36817
  36906
  36939
  37262
  37373
  38099
  38130
  38179
  38311
  38703
  40417
  40729
  42427
  42495
  42582
  42750
  42773
  42789
  43018
  43027
  43029
  43459
  43475
  43602
  43809
  43877
  44015
  44277
  44470
  44510
  44542
  45109
  45858
  45865
  45869
  45885
  45901
  46024
  46224
  46228
  46391
  46450
  46556
  46896
  47459
  47793
  48235
  49052
  49147
  49515
  49539
  49583
  49663
  50462
  GlyTouCan:
  G81971FM
  JCGGDB:
  JCGG-STR007973
